Relations of Homo sapiens 3,4-dehydrothiomorpholine-3-carboxylate in HumanCyc, through Pathway Commons
The pairs below are inferred automatically from reactions and complexes. Any citations are for those, not for the pair itself.

3,4-dehydrothiomorpholine-3-carboxylate is produced from thiomorpholine-3-carboxylic acid zwitterion.